Organism: Homo sapiens
Category: Drug Action

Compounds and other labels in the diagram:
Verteporfin

Pathway: Verteporfin Drug Metabolism Action Pathway (SMP0142916, PW144584)